One subsystem of iLJ478, a genome-scale metabolic model of Thermotoga maritima MSB8: 9 reactions and 5 genes.

reaction | equation | compartment | EC | gene rule | PMID
3,4-Dihydroxy-2-butanone-4-phosphate synthase | D-Ribulose 5-phosphate → 3,4-dihydroxy-2-butanone 4-phosphate + Formate + H+ | cytosol | 4.1.99.12 | TM1826 | -
Riboflavin synthase | 4-(1-D-Ribitylamino)-5-aminouracil + 3,4-dihydroxy-2-butanone 4-phosphate → 6,7-Dimethyl-8-(1-D-ribityl)lumazine + 2 H2O + Phosphate | cytosol | 2.5.1.9, 2.5.1.78 | TM1827 and ribH [TM1825] | -
Riboflavin synthase | 2 6,7-Dimethyl-8-(1-D-ribityl)lumazine → 4-(1-D-Ribitylamino)-5-aminouracil + Riboflavin | cytosol | 2.5.1.9 | TM1827 and ribH [TM1825] | -
Riboflavin kinase | ATP + Riboflavin → ADP + FMN + H+ | cytosol | 2.7.1.26 | - | -
FMN adenylyltransferase | ATP + FMN + H+ → Flavin adenine dinucleotide oxidized + Diphosphate | cytosol | 2.7.7.2 | TM0857 | -
GTP cyclohydrolase II | GTP + 3 H2O → 2 5 Diamino 6 hydroxy 4 5 phosphoribosylamino pyrimidine + Formate + 2 H+ + Diphosphate | cytosol | - | TM1826 | -
Diaminohydroxyphosphoribosylaminopyrimidine deaminase | 2 5 Diamino 6 hydroxy 4 5 phosphoribosylamino pyrimidine + H2O + H+ → 5-Amino-6-(5'-phosphoribosylamino)uracil + Ammonium | cytosol | - | TM1828 | -
5-amino-6-(5-phosphoribosylamino)uracil reductase | 5-Amino-6-(5'-phosphoribosylamino)uracil + H+ + Nicotinamide adenine dinucleotide phosphate - reduced → 5-Amino-6-(5'-phosphoribitylamino)uracil + Nicotinamide adenine dinucleotide phosphate | cytosol | 1.1.1.193 | TM1828 | -
Pyrimidine phosphatase | 5-Amino-6-(5'-phosphoribitylamino)uracil + H2O → 4-(1-D-Ribitylamino)-5-aminouracil + Phosphate | cytosol | 3.1.3.104, 3.1.3.- | - | -

Subsystem: Riboflavin Metabolism